MNXR187525: reaction in the MetaNetX namespace

Reaction: 3-hydroxybenzyl alcohol + Reduced flavin + O2 = gentisyl alcohol + Flavin + H2O
Not balanced or not checked.
Compounds:
- 3-hydroxybenzyl alcohol (MNXM2785; chebi:17069), C7H8O2, charge 0, SMILES OCC1=CC(O)=CC=C1
- Reduced flavin (MNXM728242; seedM:cpd21035), C12H11N4O2*, charge 0, SMILES [*]N1C2=CC(C)=C(C)C=C2NC2C(=O)NC(=O)N=C21
- O2 (MNXM735438; chebi:15379), O2, charge 0, SMILES O=O
- gentisyl alcohol (MNXM54897; chebi:5325), C7H8O3, charge 0, SMILES OCC1=C(O)C=CC(O)=C1
- Flavin (MNXM729101; seedM:cpd11630), C12H9N4O2*, charge 0, SMILES [*]N1C2=CC(C)=C(C)C=C2N=C2C(=O)NC(=O)N=C21
- H2O (WATER; mnx:WATER), H2O, charge 0, SMILES [H]O[H]

The same reaction in each source database:
- ModelSEED rxn47580: O2 + 3-Hydroxybenzyl alcohol + Reduced flavin = H2O + H+ + Gentisyl alcohol + Flavin
